Organism: Alcanivorax borkumensis (strain ATCC 700651 / DSM 11573 / NCIMB 13689 / SK2)

Sub-pathway: pyridoxal 5'-phosphate from pyridoxamine 5'-phosphate
Step 1 of 1: Pyridoxine/pyridoxamine 5'-phosphate oxidase, gene pdxH (ABO_0302), UniProt Q0VSU8, EC 1.4.3.5
  pyridoxamine 5'-phosphate + O2 + H2O = pyridoxal 5'-phosphate + H2O2 + NH4(+) [RHEA:15817]
  pyridoxine 5'-phosphate + O2 = pyridoxal 5'-phosphate + H2O2 [RHEA:15149]
  Cofactors: FMN
  Evidence for the pathway: by sequence model

Sub-pathway: pyridoxal 5'-phosphate from pyridoxine 5'-phosphate
Step 1 of 1: Pyridoxine/pyridoxamine 5'-phosphate oxidase, gene pdxH (ABO_0302), UniProt Q0VSU8, EC 1.4.3.5
  pyridoxamine 5'-phosphate + O2 + H2O = pyridoxal 5'-phosphate + H2O2 + NH4(+) [RHEA:15817]
  pyridoxine 5'-phosphate + O2 = pyridoxal 5'-phosphate + H2O2 [RHEA:15149]
  Cofactors: FMN
  Evidence for the pathway: by sequence model

Pathway: pyridoxal 5'-phosphate salvage (cofactor metabolism) in Alcanivorax borkumensis (strain ATCC 700651 / DSM 11573 / NCIMB 13689 / SK2).
